RHEA:23724: pyridoxal oxidase

Enzyme classification: EC 1.2.3.8, pyridoxal oxidase
Equation: pyridoxal + O2 + H2O = 4-pyridoxate + H2O2 + H(+)
Left side:
- pyridoxal: CHEBI:17310; formula C8H9NO3, charge 0; SMILES Cc1ncc(CO)c(C=O)c1O
- O2 [dioxygen]: CHEBI:15379; formula O2, charge 0; SMILES O=O
- H2O [water]: CHEBI:15377; formula H2O, charge 0; SMILES O
Right side:
- 4-pyridoxate: CHEBI:30959; formula C8H8NO4, charge -1; SMILES Cc1ncc(CO)c(C(=O)[O-])c1O
- H2O2 [hydrogen peroxide]: CHEBI:16240; formula H2O2, charge 0; SMILES OO
- H(+) [hydron]: CHEBI:15378; formula H, charge 1; SMILES [H+]
Reaction SMILES (left to right): [H]C(=O)C1=C(CO)C=NC(C)=C1O.O=O.[H]O[H]>>CC1=NC=C(CO)C(C(=O)[O-])=C1O.[H]OO[H].[H+]
Status: approved, chemically balanced.
Gene Ontology function: GO:0004732 pyridoxal oxidase activity
Cross-references: MetaCyc PYRIDOXAL-OXIDASE-RXN; Reactome R-HSA-3204311.2; KEGG R01709
Comment: Published in: Hanly, E.W. Preliminary characterization and physical properties of pyridoxal oxidase activity from Drosophila melanogaster. Mol. Gen. Genet. 180 (1980) 455–462. Warner, C.K., Watts, D.T. and Finnerty, V. Molybdenum hydroxylases in Drosophila. I. Preliminary studies of pyridoxal oxidase. Mol. Gen. Genet. 180 (1980) 449–453.
Specific form of: an aromatic aldehyde + O2 + H2O = an aromatic carboxylate + H2O2 + H(+) (RHEA:18569)

Enzymes curated in Swiss-Prot (9 proteins, 7 organisms):
- Mus musculus (Mouse): Aox3, Aldehyde oxidase 3 (G3X982; physiological direction left-to-right; experimental; PMID:18981221); Aox1, Aldehyde oxidase 1 (O54754; physiological direction left-to-right; experimental; PMID:4256441)
- Rattus norvegicus (Rat): Aox3, Aldehyde oxidase 3 (Q5QE80; physiological direction left-to-right; by similarity); Aox1, Aldehyde oxidase 1 (Q9Z0U5; physiological direction left-to-right; experimental; PMID:4256441)
- Bos taurus (Bovine): AOX1, Aldehyde oxidase 1 (P48034; physiological direction left-to-right; by similarity)
- Cavia porcellus (Guinea pig): AOX1, Aldehyde oxidase 1 (H9TB17; physiological direction left-to-right; by similarity)
- Homo sapiens (Human): AOX1, Aldehyde oxidase (Q06278; physiological direction left-to-right; by similarity)
- Macaca fascicularis (Crab-eating macaque) (Cynomolgus monkey): AOX1, Aldehyde oxidase 1 (Q5FB27; physiological direction left-to-right; by similarity)
- Oryctolagus cuniculus (Rabbit): AOX1, Aldehyde oxidase 1 (P80456; physiological direction left-to-right; by similarity)
